Transport Outer Membrane in Escherichia coli BL21(DE3)
Subsystem of iB21_1397, a genome-scale metabolic model of Escherichia coli BL21(DE3). It holds 1 reaction and 5 genes.

- H+ [periplasm] + Salmochelin-S4-Fe-III [extracellular space] -> H+ [cytosol] + Salmochelin-S4-Fe-III [periplasm]. Salmochelin S4 Fe III transport via ton system extracellular, encoded by (fepA or cirA) and (tonB and exbD and exbB).